MNXR107706: meso-2,6-diaminoheptanedioate:NADP+ oxidoreductase (deaminating)

Reaction: (S)-2-amino-6-oxoheptanedioate (MNXM1873) + H(+) (MNXM1) + NH4(+) (MNXM729302) + NADPH (MNXM738702) = meso-2,6-diaminopimelate (MNXM529) + NADP(+) (MNXM5) + H2O (WATER)
Mass and charge balanced.
EC numbers: 1.4.1.16 (diaminopimelate dehydrogenase)

The same reaction in each source database:
- KEGG R02755 (meso-2,6-diaminoheptanedioate:NADP+ oxidoreductase (deaminating)): meso-2,6-Diaminoheptanedioate + NADP+ + H2O <=> L-2-Amino-6-oxoheptanedioate + Ammonia + NADPH + H+
- MetaCyc DIAMINOPIMELATE-DEHYDROGENASE-RXN: meso-diaminopimelate + NADP+ + H2O <=> L-alpha-amino-epsilon-keto-pimelate + ammonium + NADPH + H+
- Rhea 13561: meso-2,6-diaminopimelate + NADP(+) + H2O = (S)-2-amino-6-oxoheptanedioate + NH4(+) + NADPH + H(+)
- ModelSEED rxn01991 (meso-2,6-diaminoheptanedioate:NADP+ oxidoreductase (deaminating); R02755; diaminopimelate dehydrogenase; meso-alpha,epsilon-diaminopimelate dehydrogenase; meso-diaminopimelate dehydrogenase): H2O + NADP + meso-2,6-Diaminopimelate = NADPH + NH3 + H+ + L-2-Amino-6-oxopimelate
- ModelSEED rxn41913: H2O + NADP + meso-2,6-Diaminopimelate = NADPH + H+ + L-2-Amino-6-oxopimelate + NH4+
